Reaction: 2-3-dihydroxybenzoylserine trimer + H2O = 2-3-dihydroxybenzoylserine dimer + N-(2,3-dihydroxybenzoyl)-L-serine
Not balanced or not checked.

The same reaction in each source database:
- BiGG: 2,3-dihydroxybenzoylserine + 2-3-dihydroxybenzoylserine dimer = H2O H2O + 2-3-dihydroxybenzoylserine trimer

Names: 23DHBS polymer hydrolase

Source identifiers: BiGG DHBZS3H
MetaNetX MNXR97376
